1-Hydro-1,1a-dihydroxy-9-fluorenone + H2O <=> 2,3-Dihydroxy-2'-carboxybiphenyl + 2 H+
KEGG reaction R07800

Equation
1-Hydro-1,1a-dihydroxy-9-fluorenone + H2O <=> 2,3-Dihydroxy-2'-carboxybiphenyl + 2 H+

Compounds
* H2O (C00001, H2O)
* H+ (C00080, H)
* 1-Hydro-1,1a-dihydroxy-9-fluorenone (C16262, C13H10O3)
* 2,3-Dihydroxy-2'-carboxybiphenyl (C16263, C13H10O4)

Substrate-product pairs
* 1-Hydro-1,1a-dihydroxy-9-fluorenone / 2,3-Dihydroxy-2'-carboxybiphenyl (RC02098)

Pathways
* Polycyclic aromatic hydrocarbon degradation (map00624)
* Metabolic pathways (map01100)
* Microbial metabolism in diverse environments (map01120)

Enzymes
* (EC 1.3.-.-)

Orthologs
* 1,1a-dihydroxy-1-hydro-9-fluorenone dehydrogenase (flnB, K14601)

Comment
* 1-hydro-1,1a-dihydroxy-9-fluorenone dehydrogenase: FlnB
